Organism: multiple species (generic pathway)

Steps (the source gives no order; links and order are inferred where one step's product is used by another), forming a cycle whose starting point here is arbitrary:

1. Transport
Equation: Na+ + 5HT+ + Cl- => Cl- [cytosol] + 5HT+ [cytosol] + Na+ [cytosol]
Activated by: 5HT transporter [cytosol]
Negative regulators: Imipramine [cytosol]
Where:
  5HT transporter: family of Homo sapiens SLC6A4; Bos taurus SLC6A4; Canis lupus familiaris SLC6A4; Macaca mulatta SLC6A4; Mus musculus Slc6a4; Pan troglodytes SLC6A4; Rattus norvegicus Slc6a4
Next: step 2

2. Transport
Equation: 5HT+ [cytosol] => 5HT+ [dense core granule]
Catalysed by: 5HT vesicular transporter [dense core granule]
Negative regulators: reserpine [cytosol]
Where:
  5HT vesicular transporter: family of Homo sapiens SLC18A2, SLC18A1; Anopheles gambiae AGAP004476; Bos taurus SLC18A2; Caenorhabditis elegans cat-1; Drosophila melanogaster Vmat; Macaca mulatta SLC18A1, SLC18A2; Mus musculus Slc18a2, Slc18a1; Pan troglodytes SLC18A1, SLC18A2; Rattus norvegicus Slc18a1, Slc18a2
Next: step 3

3. Transport
Equation: 5HT+ [dense core granule] => 5HT+
Activated by: SNARE Complex [dense core granule]
Next: step 1, step 4

4. Heterodimer association
Equation: Complex (GDP/G-protein/ 5HT2 Receptor) + 5HT+ => Complex (GDP/G-protein/ 5HT2 Receptor/5HT+)
Where:
  Complex (GDP/G-protein/ 5HT2 Receptor) = complex of GDP, G-protein, 5HT2 Receptor
  G-protein: family of Homo sapiens GNG11, GNG5, GNB5, GNG3, GNA11, GNG8, GNG2, GNG7, GNG4, GNB1, GNB4, GNA14, GNB3, GNAQ, GNG10, GNB2, GNG12, GNGT2; Anopheles gambiae 1281667, AGAP005912, AGAP005911, 1275316, 1276580; Arabidopsis thaliana GB1; Aspergillus nidulans FGSC A4 sfaD; Bos taurus GNG12, GNG2, GNA14, GNG10, GNGT2, GNG3, GNAQ, GNB1, GNG4, GNG7, GNG8, GNB4, GNB2, GNA11, GNB3, GNG11, GNG5; Branchiostoma floridae LOC118430472; Caenorhabditis elegans gpb-2, gpb-1, egl-30, gpc-1; Canis lupus familiaris GNG3, GNB4, LOC119877015, GNG8, GNB1, A0A8I3PWP4; Cryptococcus deneoformans JEC21 CND03830; Danio rerio gngt1, gna11b, gnb5b, gnb1a, gng3, gnb1b, gnaq, A0A8M3ANZ5, gng5, gng7, gnb3b, gnb5a, gngt2a, gnb4a, gnb3a; Dictyostelium discoideum gpbA; Dictyostelium purpureum DICPUDRAFT_93216; Drosophila melanogaster Galphaq, Gbeta13F, Ggamma1, Gbeta76C, Gbeta5; Gallus gallus GNB1, GNB4, RCJMB04_22c19, RCJMB04_23b22, GNG5; Ixodes scapularis Gbeta13F; Macaca mulatta GNG12, GNA11, GNG4, GNG5, GNB1, GNA14, GNB3, GNB4, GNG2, GNG7, GNB5; Monodelphis domestica LOC100011567, A0A5F8GE23, GNG12, GNB3, GNB4, LOC100011605, GNB1, GNG8, GNA11, GNG10, GNG4, GNG3; Mus musculus Gng5, Gng3, Gnb5, Gna11, Gng2, Gng7, Gnaq, Gnb1, Gng10, Gnb4, Gng8, Gnb2, Gng4, Gngt2, Gng12, Gna14, Gng11, Gnb3; Neurospora crassa OR74A gnb-1; Ornithorhynchus anatinus GNB4, GNG5, GNG4, GNG2, GNB1, GNG7; Pan troglodytes GNG5, GNG11, GNB2, GNG12, GNB5, GNB3, GNG4, GNAQ, GNA14, GNG10, GNB4, GNG3; Rattus norvegicus Gna11, Gna14, Gnb1, Gng11, Gnb2, Gnb3, Gng3, Gng12, Gng5, Gng7, Gng8; Saccharomyces cerevisiae S288C STE4; Schizosaccharomyces pombe 972h- git5; Sclerotinia sclerotiorum 1980 UF-70 SS1G_03482; Xenopus tropicalis gng3, gng2, gng7
  5HT2 Receptor: family of Homo sapiens HTR2A, HTR2C, HTR2B; Bos taurus HTR2B; Caenorhabditis elegans ser-1; Canis lupus familiaris HTR2C; Drosophila melanogaster 5-HT1B, 5-HT2A, 5-HT1A; Macaca mulatta HTR2A, HTR2C, HTR2B; Mus musculus Htr2a, Htr2c, Htr2b; Pan troglodytes HTR2A, HTR2B, HTR2C; Rattus norvegicus Htr2c, Htr2b, Htr2a
  Complex (GDP/G-protein/ 5HT2 Receptor/5HT+) = complex of 5HT2 Receptor, G-protein, GDP, 5HT+
Next: step 5

5. State transition
Equation: GTP + Complex (GDP/G-protein/ 5HT2 Receptor/5HT+) => Complex (5HT2 Receptor/5HT+) + GDP + Complex (GTP/G-Protein) {active}
Where:
  Complex (5HT2 Receptor/5HT+) = complex of 5HT2 Receptor, 5HT+
  Complex (GTP/G-Protein) {active} = complex of G-Protein, GTP
  G-Protein: family of Homo sapiens GNG11, GNG5, GNB5, GNG3, GNA11, GNG8, GNG2, GNG7, GNG4, GNB1, GNB4, GNA14, GNB3, GNAQ, GNG10, GNB2, GNG12, GNGT2; Anopheles gambiae 1281667, AGAP005912, AGAP005911, 1275316, 1276580; Arabidopsis thaliana GB1; Aspergillus nidulans FGSC A4 sfaD; Bos taurus GNG12, GNG2, GNA14, GNG10, GNGT2, GNG3, GNAQ, GNB1, GNG4, GNG7, GNG8, GNB4, GNB2, GNA11, GNB3, GNG11, GNG5; Branchiostoma floridae LOC118430472; Caenorhabditis elegans gpb-2, gpb-1, egl-30, gpc-1; Canis lupus familiaris GNG3, GNB4, LOC119877015, GNG8, GNB1, A0A8I3PWP4; Cryptococcus deneoformans JEC21 CND03830; Danio rerio gngt1, gna11b, gnb5b, gnb1a, gng3, gnb1b, gnaq, A0A8M3ANZ5, gng5, gng7, gnb3b, gnb5a, gngt2a, gnb4a, gnb3a; Dictyostelium discoideum gpbA; Dictyostelium purpureum DICPUDRAFT_93216; Drosophila melanogaster Galphaq, Gbeta13F, Ggamma1, Gbeta76C, Gbeta5; Gallus gallus GNB1, GNB4, RCJMB04_22c19, RCJMB04_23b22, GNG5; Ixodes scapularis Gbeta13F; Macaca mulatta GNG12, GNA11, GNG4, GNG5, GNB1, GNA14, GNB3, GNB4, GNG2, GNG7, GNB5; Monodelphis domestica LOC100011567, A0A5F8GE23, GNG12, GNB3, GNB4, LOC100011605, GNB1, GNG8, GNA11, GNG10, GNG4, GNG3; Mus musculus Gng5, Gng3, Gnb5, Gna11, Gng2, Gng7, Gnaq, Gnb1, Gng10, Gnb4, Gng8, Gnb2, Gng4, Gngt2, Gng12, Gna14, Gng11, Gnb3; Neurospora crassa OR74A gnb-1; Ornithorhynchus anatinus GNB4, GNG5, GNG4, GNG2, GNB1, GNG7; Pan troglodytes GNG5, GNG11, GNB2, GNG12, GNB5, GNB3, GNG4, GNAQ, GNA14, GNG10, GNB4, GNG3; Rattus norvegicus Gna11, Gna14, Gnb1, Gng11, Gnb2, Gnb3, Gng3, Gng12, Gng5, Gng7, Gng8; Saccharomyces cerevisiae S288C STE4; Schizosaccharomyces pombe 972h- git5; Sclerotinia sclerotiorum 1980 UF-70 SS1G_03482; Xenopus tropicalis gng3, gng2, gng7
Next: step 6

6. State transition
Equation: PLC => PLC {active}
Catalysed by: Complex (GTP/G-Protein) {active}
Where:
  PLC: family of Homo sapiens PLCG1, PLCB2, PLCB4, PLCL1, PLCB3, PLCD4, PLCD1, PLCE1, PLCZ1, PLCB1, PLCG2; Anopheles gambiae AGAP001936, AGAP009115; Arabidopsis thaliana PLC2, PLC3, PLC4, PLC7, PLC1, PLC5, PLC9, PLC8; Bos taurus PLCG1, PLCD1, PLCL2, PLCG2, PLCB1, PLCZ1, PLCL1; Caenorhabditis briggsae A0AAE9EP99, A0AAE9J6A1; Caenorhabditis elegans plc-3, egl-8, plc-2, plc-4, plc-1, pll-1; Canis lupus familiaris PLCL1, PLCB3, PLCB1, PLCB4, PLCB2, PLCG1, PLCG2, PLCL2; Danio rerio plcd1b, plcg1; Dictyostelium discoideum plc; Drosophila melanogaster Plc21C, norpA, sl; Gallus gallus PLCB4, PLCL2; Macaca mulatta PLCZ1, PLCB3, PLCL1, PLCG1, PLCB1, PLCD3, PLCG2, PLCB4, PLCD4, PLCD1, PLCB2; Monodelphis domestica PLCG2, PLCG1, F6ZC55, F7E2P1, A0A5F8GMA6, PLCB1; Mus musculus Plcg1, Plcd3, Plcz1, Plcd4, Plce1, Plcg2, Plcl2, Plcd1, Plch1, Plcl1, Plcb3, Plcb4, Plcb1, Plcb2; Neurospora crassa OR74A NCU02175, plc-1; Ornithorhynchus anatinus PLCB1, PLCL2; Oryza sativa Japonica Group Os07g0694000; Pan troglodytes PLCL2, PLCG2, PLCZ1, PLCB4, PLCD4, PLCD1, PLCB1, PLCB2, PLCB3, PLCG1, PLCE1, PLCL1; Rattus norvegicus Plcd1, Plcb1, Plcb3, Plcb4, Plcl2, Plcg1, Plcl1, Plcd4, Plce1, Plcd3, Plcb2, Plch1; Saccharomyces cerevisiae S288C PLC1; Schizosaccharomyces pombe 972h- plc1
Next: step 7

7. Dissociation
Equation: PIP2 => IP3 + DAG
Catalysed by: PLC {active}
Next: step 8

8. State transition
Equation: PKC => PKC {active}
Catalysed by: DAG
Where:
  PKC: family of Homo sapiens PRKCG, PRKCQ, PRKCA, PRKCE, PRKCD, PRKCZ, PRKCB, PRKCH, PRKCI; Anopheles gambiae AGAP002748, AGAP012252; Bos taurus PRKCQ, PRKCE, PRKCD, PRKCZ, PRKCG, PRKCH, PRKCB; Caenorhabditis briggsae A0AAE9D595; Caenorhabditis elegans pkc-1, pkc-3, pkc-2, tpa-1; Canis lupus familiaris PRKCQ, PRKCZ, PRKCH, PRKCD; Danio rerio prkcda, prkcbb, prkcba, prkci, prkchb; Drosophila melanogaster Pkc98E, Pkcdelta, aPKC, inaC, Pkc53E; Gallus gallus PRKCD, PRKCZ, PRKCI, PRKCE; Macaca mulatta PRKCQ, PRKCE, PRKCG, PRKCB, PRKCA; Monodelphis domestica F6RA79, A0A5F8GDI8; Mus musculus Prkcd, Prkcz, Prkca, Prkcq, Prkcb, Prkce, Prkch, Prkci, Prkcg; Pan troglodytes PRKCA, PRKCE, PRKCB, PRKCI, PRKCH; Rattus norvegicus Prkcz, Prkcq, Prkcd, Prkce, Prkci, Prkch, Prkcg; Xenopus tropicalis prkcb
Next: step 9

9. State transition
Equation: Ca2+ channel => Ca2+ channel {active}
Regulated by: PKC {active}
Next: step 10

10. Transport
Equation: Ca2+ => Ca2+
Activated by: Ca2+ channel {active}

11. Transport
Equation: K+ [cytosol] => K+
Activated by: K+ channel {active} [cytosol]
Where:
  K+ channel: family of Homo sapiens KCNK9, KCNK3; Bos taurus KCNK9; Danio rerio kcnk3a; Monodelphis domestica KCNK3; Mus musculus Kcnk9, Kcnk3; Rattus norvegicus Kcnk3, Kcnk9

Members (46): GNA11, GNA14, GNAQ, GNB1, GNB2, GNB3, GNB4, GNB5, GNG10, GNG11, GNG12, GNG2, GNG3, GNG4, GNG5, GNG7, GNG8, GNGT2, HTR2A, HTR2B, HTR2C, KCNK3, KCNK9, PLCB1, PLCB2, PLCB3, PLCB4, PLCD1, PLCD4, PLCE1, PLCG1, PLCG2, PLCL1, PLCZ1, PRKCA, PRKCB, PRKCD, PRKCE, PRKCG, PRKCH, PRKCI, PRKCQ, PRKCZ, SLC18A1, SLC18A2, SLC6A4

Pathway: 5HT2 type receptor mediated signaling pathway
PANTHER Pathway P04374

Outcomes:
- muscle contraction: activated by: Ca2+

No pathway definition